Reaction: NADH (MNXM10) + 3-oxo-(8Z,11Z,14Z)-eicosatrienoyl-CoA (MNXM166236) + H(+) (MNXM1) = 3(S)-Hydroxy-Dihomo-Gama-Linolenoyl Coenzyme A (MNXM744489) + NAD(+) (MNXM8)
Mass and charge balanced.
Compounds:
- NADH (MNXM10; chebi:57945), C21H27N7O14P2, charge -2, SMILES NC(=O)C1=CN([C@@H]2O[C@H](COP(=O)([O-])OP(=O)([O-])OC[C@H]3O[C@@H](N4C=NC5=C4N=CN=C5N)[C@H](O)[C@@H]3O)[C@@H](O)[C@H]2O)C=CC1
- 3-oxo-(8Z,11Z,14Z)-eicosatrienoyl-CoA (MNXM166236; chebi:71481), C41H62N7O18P3S, charge -4, SMILES CCCCC/C=C\C/C=C\C/C=C\CCCCC(=O)CC(=O)SCCNC(=O)CCNC(=O)[C@H](O)C(C)(C)COP(=O)([O-])OP(=O)([O-])OC[C@H]1O[C@@H](N2C=NC3=C2N=CN=C3N)[C@H](O)[C@@H]1OP(=O)([O-])[O-]
- H(+) (MNXM1; mnx:PROTON), H, charge 1, SMILES [H+]
- 3(S)-Hydroxy-Dihomo-Gama-Linolenoyl Coenzyme A (MNXM744489; biggM:CE4791), C41H64N7O18P3S, charge -4, SMILES CCCCC/C=C\CC=CC/C=C\CCCCC(O)CC(=O)SCCNC(=O)CCNC(=O)C(O)C(C)(C)COP(=O)([O-])OP(=O)([O-])OCC1O[C@H](N2C=NC3=C2N=CN=C3N)C(O)C1OP(=O)([O-])[O-]
- NAD(+) (MNXM8; chebi:57540), C21H26N7O14P2, charge -1, SMILES NC(=O)C1=CC=C[N+]([C@@H]2O[C@H](COP(=O)([O-])OP(=O)([O-])OC[C@H]3O[C@@H](N4C=NC5=C4N=CN=C5N)[C@H](O)[C@@H]3O)[C@@H](O)[C@H]2O)=C1

The same reaction in each source database:
- BiGG: H+ + Nicotinamide adenine dinucleotide - reduced + 3-oxo-dihomo-gama-linolenoyl-CoA = Nicotinamide adenine dinucleotide + 3(S)-Hydroxy-Dihomo-Gama-Linolenoyl Coenzyme A

Names: 3-Hydroxyacyl Coenzyme A Dehydrogenase

Source identifiers: BiGG HMR_3450, BiGG RE2987X
MetaNetX MNXR158708
